MNXR173247: N-Acetylneuraminate 9-phosphate phosphohydrolase

Reaction: N-acetyl-beta-neuraminate 9-phosphate (MNXM1104151) + H2O (WATER) = N-acetyl-alpha-neuraminate (MNXM1106048) + phosphate (MNXM9)
Mass and charge balanced.
Compounds:
- N-acetyl-beta-neuraminate 9-phosphate (MNXM1104151; metacycM:N-ACETYL-NEURAMINATE-9P), C11H17NO12P, charge -3, SMILES CC(=O)N[C@H]1[C@H]([C@H](O)[C@H](O)COP(=O)([O-])[O-])O[C@](O)(C(=O)[O-])C[C@@H]1O
- H2O (WATER; mnx:WATER), H2O, charge 0, SMILES [H]O[H]
- N-acetyl-alpha-neuraminate (MNXM1106048; chebi:58770), C11H18NO9, charge -1, SMILES CC(=O)N[C@H]1[C@H]([C@H](O)[C@H](O)CO)O[C@@](O)(C(=O)[O-])C[C@@H]1O
- phosphate (MNXM9; chebi:43474), HO4P, charge -2, SMILES [H]OP(=O)([O-])[O-]
EC numbers: 3.1.3.29 (N-acylneuraminate-9-phosphatase)

The same reaction in each source database:
- ModelSEED rxn15256 (N-Acetylneuraminate 9-phosphate phosphohydrolase; R01805): H2O + N-Acetylneuraminate 9-phosphate = Phosphate + N-Acetyl-alpha-neuraminate
